Source: MetaCyc pathway diagram

Processes:
1. coumarin + H+ + NADPH => NADP+ + dihydrocoumarin
2. H2O + dihydrocoumarin => H+ + melilotate
   catalysed by: dihydrocoumarin hydrolase (needs or is activated by Ni2+) (inhibited by Zn2+, copper sulfate)

This is the pathway coumarin metabolism (to melilotic acid)

Identifier: PWY-5319
